MNXR170503: flavonoid 3',5'-hydroxylase

Reaction: 2 reduced [NADPH--hemoprotein reductase] (MNXM1090405) + 2 O2 (MNXM735438) + a 3',5'-unsubstituted flavanone (MNXM742233) = 2 oxidized [NADPH--hemoprotein reductase] (MNXM1090406) + a 3',5'-dihydroxyflavanone (MNXM729582) + 2 H2O (WATER)
Not balanced or not checked.
EC numbers: 1.14.14.81 (flavonoid 3',5'-hydroxylase)

The same reaction in each source database:
- Rhea 55448: a 3',5'-unsubstituted flavanone + 2 reduced [NADPH--hemoprotein reductase] + 2 O2 = a 3',5'-dihydroxyflavanone + 2 oxidized [NADPH--hemoprotein reductase] + 2 H2O + 2 H(+)
